Rap1gds1 (MGI:MGI:2385189)
GO-CAM causal activity model. Organism: Mus musculus.

Annotated activities:
- Rap1gds1 has GTPase regulator activity; input Rac1; occurs in fibroblast of cardiac tissue [RNAi: PMID 26975711]
- Rap1gds1 acts causally upstream of or within negative regulation of GTPase activity [direct assay: PMID 26975711]
- Rap1gds1 acts causally upstream of or within response to statin [RNAi: PMID 26975711]
- Rap1gds1 acts causally upstream of or within angiotensin-activated signaling pathway (part of heart process) [mutant phenotype: PMID 29921611]
- Rap1gds1 acts causally upstream of or within regulation of ERK5 cascade (occurs in fibroblast of cardiac tissue) [mutant phenotype: PMID 26975711]
- Rap1gds1 acts causally upstream of or within cytokine production involved in inflammatory response (occurs in fibroblast of cardiac tissue) [mutant phenotype: PMID 26975711]
- Rap1gds1 acts causally upstream of or within cytokine production involved in inflammatory response [mutant phenotype: PMID 29921611]
- Rap1gds1 acts causally upstream of or within negative regulation of GTPase activity (occurs in fibroblast of cardiac tissue; input Rac1) [RNAi: PMID 26975711]
- Rap1gds1 acts causally upstream of or within cardiac muscle hypertrophy [mutant phenotype: PMID 26975711]
- Rap1gds1 acts causally upstream of or within angiotensin-activated signaling pathway (part of heart process; occurs in fibroblast of cardiac tissue) [mutant phenotype: PMID 26975711]
- Rap1gds1 acts causally upstream of or within regulation of matrix metallopeptidase secretion [mutant phenotype: PMID 29921611]
Other statements:
- Rap1gds1 (located in extracellular region) [direct assay: PMID 26975711]